3-chlorocatechol degradation III (meta pathway)

Source: MetaCyc pathway diagram

Processes:
1. O2 + 3-chlorocatechol => 5-chlorocarbonyl-2-hydroxy-penta-2,4-dienate + H+
   catalysed by: CbzE
2. H2O + 5-chlorocarbonyl-2-hydroxy-penta-2,4-dienate => 2 H+ + (2Z,4E)-2-hydroxyhexa-2,4-dienedioate + chloride
3. (2Z,4E)-2-hydroxyhexa-2,4-dienedioate <=> (3E)-2-oxohex-3-enedioate
   catalysed by: CnbG; 4-oxalocrotonate tautomerase (inhibited by iodoacetate, 2-oxopent-4-enoate, Ca2+, Mg2+, Mn2+, Zn2+, p-chloromercuribenzoate, tiron, 2-oxovalerate, oxaloacetate, K+); XylH; PraC
4. H+ + (3E)-2-oxohex-3-enedioate => CO2 + (2Z)-2-hydroxypenta-2,4-dienoate
   catalysed by: NbaG; AmnE (needs or is activated by Mn2+, Mg2+) (inhibited by Cu2+, Ag+, Fe2+, Fe3+); CnbF; PraD; XylI; 2-oxo-3-hexenedioate decarboxylase (needs or is activated by Mg2+) (inhibited by tiron, Co2+, Mn2+, Fe2+, iodoacetate, p-chloromercuribenzoate, ferricyanide, N-ethylmaleimide)

Identifier: PWY-6214
